Epileptic behavior regulated by wnt8b Drer
GO-CAM causal activity model. Organism: Danio rerio.

Activities:
1. activity of wnt8b [PMID 39021799]
   is causally upstream of or within axon development [PMID 39021799]

Gene products: wnt8b